ferric citrate
Mus musculus, Comparative Toxicogenomics Database, MeSH C025314

Interactions in context:
- ferric citrate inhibits the reaction [Deferoxamine results in increased expression of HIF1A protein] (PMID 16527254)
- ferric citrate inhibits the reaction [Deferoxamine results in increased expression of PTGS2 protein] (PMID 16527254)
